One subsystem of iCN900, a genome-scale metabolic model of Clostridioides difficile 630: 22 reactions and 26 genes.

- (S)-3-Hydroxybutanoyl-CoA + NADP+ -> Acetoacetyl-CoA + H+ + NADPH in the cytosol. 3-Hydroxybutanoyl-CoA:NADP+ oxidoreductase (EC 1.1.1.35, 1.1.1.157), encoded by hbd [CD630_10580].
- Crotonoyl-CoA + H+ + NADPH -> Butanoyl-CoA + NADP+ in the cytosol. T2ECR, encoded by acdB [CD630_03990] or bcd2 [CD630_10540].
- Butanoyl-CoA + H+ + NADPH -> Butanal + CoA + NADP+ in the cytosol. BNOCA, encoded by adhE [CD630_03340] or adhE1 [CD630_29660].
- Butanal + H+ + NADH -> 1-Butanol + NAD+ in the cytosol. Butanol synthase (EC 1.1.1.-), encoded by adhE [CD630_03340] or eutG [CD630_19070] or adhE1 [CD630_29660].
- Butanal + H+ + NADPH -> 1-Butanol + NADP+ in the cytosol. Butanol synthase (NADPH) (EC 1.1.1.21, 1.1.1.2, 1.1.1.-, 1.1.1.188, 1.1.1.1), encoded by adhE [CD630_03340] or CD630_30060.
- Acetate + Butanoyl-CoA -> Acetyl-CoA + Butyrate (n-C4:0) in the cytosol. Acetyl-CoA:butyrate-CoA transferase (EC 2.8.3.8), encoded by scoA [CD630_26770] and scoB [CD630_26780].
- Acetyl-CoA + 4-hydroxybutyrate -> 4-Hydroxybutanoyl-CoA + Acetate + H+ in the cytosol. A4HBCT, encoded by cat2 [CD630_23390].
- 4-Hydroxybutanoyl-CoA -> H2O + Vinylacetyl-CoA in the cytosol. 4-hydroxybutanoyl-CoA dehydratase, encoded by abfD [CD630_23410].
- 4 H+ + Vinylacetyl-CoA <-> Crotonyl-CoA in the cytosol. VACOAI_2, encoded by abfD [CD630_23410].
- Acetaldehyde + Acetyl-CoA + H+ + NADH <-> S-acetoin + CoA + NAD+ in the cytosol. AAAN, encoded by acoL [CD630_00390] and acoC [CD630_00380] and acoB [CD630_00370] and acoA [CD630_00360].
- R Acetoin <-> S-acetoin in the cytosol. ARSR, no gene assigned.
- Butanoyl-CoA + H+ + NADH -> Butanal + CoA + NAD+ in the cytosol. Butyryl-coA reductase (NADH) (EC 1.2.1.87, 1.2.1.57, 1.2.1.10), encoded by adhE [CD630_03340] or adhE1 [CD630_29660].
- Butanoyl-CoA + Phosphate -> Butanoyl phosphate + CoA in the cytosol. Phosphate butyryltransferase (EC 2.3.1.19), encoded by ptb [CD630_01120] or ptb1 [CD630_07150] or ptb2 [CD630_24250].
- ADP + Butanoyl phosphate -> ATP + Butyrate (n-C4:0) in the cytosol. Butyrate kinase (EC 2.7.2.7), encoded by buk [CD630_01130] or buk2 [CD630_23790] or (CD630_011301 and buk1 [CD630_24260]).
- 2 H+ + NADH + Succinic semialdehyde <-> 4-hydroxybutyrate + NAD+ in the cytosol. SSAH, encoded by 4hbD [CD630_23380].
- (R)-3-Hydroxybutanoate + NAD+ -> Acetoacetate + H+ + NADH in the cytosol. 3-HYDROXYBUTYRATE-DEHYDROGENASE-RXN (EC 1.1.1.30), encoded by bdhA [CD630_26790].
- CO2 + H2O <-> H+ + Bicarbonate in the cytosol. HCO3 equilibration reaction (EC 4.2.1.1), encoded by cynT [CD630_22130].
- (S)-2-Acetolactate + Oxidized electron acceptor -> CO2 + Diacetyl C4H6O2 + Reduced electron acceptor in the cytosol. A2DC, no gene assigned.
- Diacetyl C4H6O2 + NADH -> S-acetoin + NAD+ in the cytosol. SAOR, encoded by fabG [CD630_11820].
- Diacetyl C4H6O2 + NADH -> R Acetoin + NAD+ in the cytosol. ACTD_1, encoded by fabG [CD630_11820].
- (S)-2-Acetolactate + H+ <-> R Acetoin + CO2 in the cytosol. Acetolactate decarboxylase (EC 4.1.1.5), no gene assigned.
- Glutaconyl-CoA -> CO2 + Crotonyl-CoA in the cytosol. GCCL, no gene assigned.

Subsystem: Butanoate metabolism